EVX1 (Homo sapiens): relations recorded in Comparative Toxicogenomics Database

EVX1 is affected by 4,4'-sulfonyldiphenol [PMID 31601247]; Arsenic [PMID 25304211]; Gold [PMID 25523186]; N(alpha)-methyl-L-tryptophan [PMID 31054353]; Resveratrol [PMID 23557933]; aflatoxin B1 [PMID 27153756]; all-trans-retinoic acid [PMID 15498508, 16604517]; amosite asbestos [PMID 29626692]; benzo[a]pyrene [PMID 27901495]; crocidolite asbestos [PMID 29626692]; folic acid [PMID 21867686]; tamibarotene [PMID 15498508].